Left side:
- NADPH [NADPH(4−)]: CHEBI:57783; formula C21H26N7O17P3, charge -4; SMILES NC(=O)C1=CN([C@@H]2O[C@H](COP(=O)([O-])OP(=O)([O-])OC[C@H]3O[C@@H](n4cnc5c(N)ncnc54)[C@H](OP(=O)([O-])[O-])[C@@H]3O)[C@@H](O)[C@H]2O)C=CC1
- H2O [water]: CHEBI:15377; formula H2O, charge 0; SMILES O
Right side:
- (6S)-NADPHX [(S)-NADPHX(4−)]: CHEBI:64076; formula C21H28N7O18P3, charge -4; SMILES NC(=O)C1=CN([C@@H]2O[C@H](COP(=O)([O-])OP(=O)([O-])OC[C@H]3O[C@@H](n4cnc5c(N)ncnc54)[C@H](OP(=O)([O-])[O-])[C@@H]3O)[C@@H](O)[C@H]2O)[C@@H](O)CC1
Reaction SMILES (left to right): NC(=O)C1=CN([C@@H]2O[C@H](COP(=O)([O-])OP(=O)([O-])OC[C@H]3O[C@@H](N4C=NC5=C4N=CN=C5N)[C@H](OP(=O)([O-])[O-])[C@@H]3O)[C@@H](O)[C@H]2O)C=CC1.[H]O[H]>>NC(=O)C1=CN([C@@H]2O[C@H](COP(=O)([O-])OP(=O)([O-])OC[C@H]3O[C@@H](N4C=NC5=C4N=CN=C5N)[C@H](OP(=O)([O-])[O-])[C@@H]3O)[C@@H](O)[C@H]2O)[C@@H](O)CC1
Status: approved, chemically balanced.

Enzymes curated in Swiss-Prot (3 proteins, 1 organisms):
- Saccharomyces cerevisiae (strain ATCC 204508 / S288c) (Baker's yeast): TDH2, Glyceraldehyde-3-phosphate dehydrogenase 2 (P00358; physiological direction left-to-right; experimental; PMID:13174589, PMID:4371815); TDH3, Glyceraldehyde-3-phosphate dehydrogenase 3 (P00359; physiological direction left-to-right; experimental; PMID:13174589, PMID:4371815); TDH1, Glyceraldehyde-3-phosphate dehydrogenase 1 (P00360; physiological direction left-to-right; experimental; PMID:13174589, PMID:4371815)

Literature: PMID:23334546, PMID:13174589

These participants make up RHEA:57372: NADPH + H2O = (6S)-NADPHX
Comment: The reaction can occur spontaneously. Spontaneous hydration is promoted by low pH or high temperature; the enzymatic reaction is catalyzed as a side reaction of glyceraldehyde 3-phosphate dehydrogenase.
